Organism: Homo sapiens

Regulation collected from pathway and interaction resources:
1. Binding partners, no direction known: GON7 [HINT, HuRI, IntAct; PMID 31481669, 33961781, 32296183]; KRT40 [HuRI, IntAct; PMID 25416956, 32296183]; OSGEP [HINT, HuRI, IntAct, SPIKE; PMID 17353931, 31481669, 33961781, 32296183, 17145710]; POP7 [HINT, HuRI, IntAct; PMID 33961781, 32296183]; PSMB9 [HuRI, IntAct; PMID 32296183]

Intercellular roles and location: intracellular

Target: LAGE3
Identifier: Q14657
Protein name: EKC/KEOPS complex subunit LAGE3